Data on one enzyme class from the literature (BRENDA) (part 7 of 8)
Reaction: ATP + 1,2-diacyl-sn-glycerol = ADP + 1,2-diacyl-sn-glycerol 3-phosphate

Natalini, P.M.; Zulian, S.E.; Ilincheta de Boschero, M.G.; Giusto, N.M. Diacylglycerol kinase epsilon in bovine and rat photoreceptor cells. Light-dependent distribution in photoreceptor cells (2013), Exp. Eye Res., 112, 139-150.
Organisms: Bos taurus, Rattus norvegicus, Rattus norvegicus Wistar
Natural substrates and products: ATP + 1,2-diacyl-sn-glycerol -> ADP + 1,2-diacyl-sn-glycerol 3-phosphate [Rattus norvegicus, Bos taurus, Rattus norvegicus Wistar]
Substrates and products: ATP + 1,2-dioleoylglycerol -> ADP + 1,2-dioleoylglycerol 3-phospate (low activity) [Bos taurus]; ATP + 1-stearoyl-2-arachidonoylglycerol -> ADP + 1-stearoyl-2-arachidonoylglycerol 3-phosphate (preferred enzyme, 6fold higher activity compared to substrate 1,2-dioleoylglycerol) [Bos taurus]; enzyme assays with isolated rod outer segments prepared under room light from retinas obtained from dark-adapted bovine eyes [Bos taurus]
Cofactors: ATP [Rattus norvegicus, Bos taurus]
Metals and ions: Mg2+ (required) [Rattus norvegicus, Bos taurus]
Inhibitors (-): no inhibition of activity of isozyme DAGKepsilon with 1-stearoyl-2-arachidonoylglycerol by R59022, a type I DAGK inhibitor [Bos taurus]; no inhibition by R59022, a type I DAGK inhibitor [Rattus norvegicus]
Function: physiological function (the enzyme is involved in a mechanism of light-regulated DAGK activity in the photoreceptors of the vertebrate species. Protein kinase C-dependent phosphorylation of retina rod outer segments (obtained from bovine retinas at room light) regulates DAGK activity) [Bos taurus]; physiological function (the enzyme is involved in a mechanism of light-regulated DAGK activity in the photoreceptors of the vertebrate species. Protein kinase C-dependent phosphorylation of retina rod outer segments regulates DAGK activity) [Rattus norvegicus]
Localisation: photoreceptor outer segment (from albino rats, isozyme DAGKepsilon appears to be higher in rod outer segments from rat retinas exposed to light than in those under dark conditions. DAGKepsilon in rat retina naturally exposed to room light is present in all retinal layers and is distributed along the photoreceptor cell) [Rattus norvegicus]; photoreceptor outer segment (in bovine rod outer segments obtained from retinas under room light conditions, DAGKepsilon and type I DAGK activity is present. Isozyme DAGKepsilon appears to be higher in rod outer segments from bleached bovine retinas than in those under dark conditions) [Bos taurus]
Source tissue: light-dependent outer segment localization of DAGKepsilon, DAGKepsilon distribution in the photoreceptor cell is dependent on PIP2-PLC activation by light [Rattus norvegicus, Bos taurus]; photoreceptor cell (the selective distribution of isozyme DAGKepsilon in photoreceptor cells is a light-dependent mechanism that promotes increased 1-stearoyl, 2-arachidonoylglycerol removal and synthesis of 1-stearoyl, 2-arachidonoyl phosphatidic acid in the sensorial portion of this cell) [Rattus norvegicus, Bos taurus]; retina [Rattus norvegicus, Bos taurus]; retinal rod (from albino rats, isozyme DAGKepsilon appears to be higher in rod outer segments from rat retinas exposed to light than in those under dark conditions. DAGKepsilon in rat retina naturally exposed to room light is present in all retinal layers and is distributed along the photoreceptor cell) [Rattus norvegicus]; retinal rod (in bovine rod outer segments obtained from retinas under room light conditions, DAGKepsilon and type I DAGK activity is present. Isozyme DAGKepsilon appears to be higher in rod outer segments from bleached bovine retinas than in those under dark conditions) [Bos taurus]
pH optimum: 7.4 (assay at) [Rattus norvegicus, Bos taurus]
Temperature optimum: 37 °C (assay at) [Bos taurus]

Delgado, R.; Munoz, Y.; Pena-Cortes, H.; Giavalisco, P.; Bacigalupo, J. Diacylglycerol activates the light-dependent channel TRP in the photosensitive microvilli of Drosophila melanogaster photoreceptors (2014), J. Neurosci., 34, 6679-6686.
Organisms: Drosophila melanogaster, Drosophila melanogaster Oregon-R
Natural substrates and products: ATP + 1,2-diacyl-sn-glycerol -> ADP + 1,2-diacyl-sn-glycerol 3-phosphate [Drosophila melanogaster, Drosophila melanogaster Oregon-R]
Cofactors: ATP [Drosophila melanogaster]
Inhibitors (-): R59022 (a specific pharmacological enzyme inhibitor) [Drosophila melanogaster]
Function: physiological function (light-dependent channel TRP in the light-sensitive microvilli of the photoreceptor's rhabdomere is opened by diacylglycerol and silenced by ATP, suggesting diacylglycerol kinase involvement. The ATP effect is abolished by inhibiting enzyme diacylglycerol kinase DGK and in the rdgA mutant, lacking functional DGK. Diacylglycerol activates TRP even in the presence of a DAG-lipase inhibitor, inconsistent with a requirement of polyunsaturated fatty acids in opening TRP. Diacylglycerol is the endogenous TRP agonist. ATP lowers the channel activity, the ATP effect is completely abolished by inhibition of the enzyme) [Drosophila melanogaster]
Localisation: membrane (rhabdomeral membrane, the enzyme is located predominantly in the cytoplasmic subrhabdomeral cisternae, a cytoplasmic membrane system located at close distance from the microvilli. Excised membrane patches retain a functional enzyme DGK) [Drosophila melanogaster]; rhabdomere (rhabdomeral membrane, the enzyme is located predominantly in the cytoplasmic subrhabdomeral cisternae, a cytoplasmic membrane system located at close distance from the microvilli. Excised membrane patches retain a functional enzyme DGK) [Drosophila melanogaster]
Source tissue: eye [Drosophila melanogaster]; photoreceptor [Drosophila melanogaster]
Variants: generation of a mutant defective in the gene encoding DGK, rdgA [Drosophila melanogaster]
Cloning: gene rdgA [Drosophila melanogaster]

Li, D.; Stansfeld, P.J.; Sansom, M.S.; Keogh, A.; Vogeley, L.; Howe, N.; Lyons, J.A.; Aragao, D.; Fromme, P.; Fromme, R.; Basu, S.; Grotjohann, I.; Kupitz, C.; Rendek, K.; Weierstall, U.; Zatsepin, N.A.; Cherezov, V.; Liu, W.; Bandaru, S.; English, N.J.; Gati, C.; Barty, A.; Yefanov, O.; Chapman, H.N.; Diederichs, K.; Messerschmidt, M.; Boutet, S.; Williams, G.J.; Seibert, M.M.; Caffrey, M. Ternary structure reveals mechanism of a membrane diacylglycerol kinase (2015), Nat. Commun., 6, 10140.
Organisms: Escherichia coli
Reaction and mechanism: ATP + 1,2-diacyl-sn-glycerol = ADP + 1,2-diacyl-sn-glycerol 3-phosphate analysis of the catalytic mechanism using crystal structure anaysis, structure-function analysis, mutagenesis studies, molecular dynamics simulations, and density functional theory modelling, overview
Natural substrates and products: ATP + 1,2-diacyl-sn-glycerol -> ADP + 1,2-diacyl-sn-glycerol 3-phosphate
Substrates and products: ATP + 1,2-diacyl-sn-glycerol -> ADP + 1,2-diacyl-sn-glycerol 3-phosphate
Cofactors: ATP
Metals and ions: Mg2+ required; Zn2+ required
Function: Asn72 plays a key role in catalysis. Its side-chain amide bridges Glu69 and Glu76 both of which are essential, the gamma-phosphate of ATP is positioned for direct transfer to the primary hydroxyl of the lipid whose acyl chain is in the membrane, catalytic mechanism, overview. The putative catalytic site resides on the protein at the membrane/cytosol interface where the reactive moieties of the two substrates, with disparate polarities, come together for reaction. The ternary complex site, asBC, contains zinc-ACP and two lipid substrates. The gaamma-phosphate of the ATP analogue is positioned for direct transfer to the primary hydroxyl of the lipid whose acyl chain is in the membrane
Localisation: plasma membrane the enzyme is an integral membrane protein, a trimer situated with half its bulk in the membrane and half in the cytosol
Variants: A100L site-directed mutagenesis, inactive mutant; A13K site-directed mutagenesis, the mutant shows slightly reduced activity compared to the wild-type enzyme; A13R site-directed mutagenesis, the mutant shows reduced activity compared to the wild-type enzyme; A30L site-directed mutagenesis, the mutant shows 93% reduced activity compared to the wild-type enzyme; D80A site-directed mutagenesis, the mutant shows highly reduced activity compared to the wild-type enzyme; D80E site-directed mutagenesis, the mutant shows reduced activity compared to the wild-type enzyme; D80N site-directed mutagenesis, the mutant shows reduced activity compared to the wild-type enzyme; D81A site-directed mutagenesis, the mutant shows reduced activity compared to the wild-type enzyme; D81K site-directed mutagenesis, the mutant shows reduced activity compared to the wild-type enzyme; D95A site-directed mutagenesis, the mutant shows highly reduced activity compared to the wild-type enzyme; D95E site-directed mutagenesis, the mutant shows reduced activity compared to the wild-type enzyme; D95N site-directed mutagenesis, the mutant shows unaltered activity compared to the wild-type enzyme; E28A site-directed mutagenesis, the mutation principally affects the binding of the Zn2+ ion, In the absence of the E28 side chain the zinc ions become purely coordinated by E76 and the ATP phosphates, the mutant shows highly reduced activity compared to the wild-type enzyme; E28D site-directed mutagenesis, the mutant shows highly reduced activity compared to the wild-type enzyme; E28N site-directed mutagenesis, the mutant shows highly reduced activity compared to the wild-type enzyme; E28Q site-directed mutagenesis, the mutant shows highly reduced activity compared to the wild-type enzyme; E28R site-directed mutagenesis, the mutant shows highly reduced activity compared to the wild-type enzyme; E34A site-directed mutagenesis, the mutant shows reduced activity compared to the wild-type enzyme; E34D site-directed mutagenesis, the mutant shows reduced activity compared to the wild-type enzyme; E34Q site-directed mutagenesis, the mutant shows reduced activity compared to the wild-type enzyme; E69A site-directed mutagenesis, inactive mutant, Asn72 plays a key role in catalysis. Its side-chain amide bridges Glu69 and Glu76; E69D site-directed mutagenesis, inactive mutant, Asn72 plays a key role in catalysis. Its side-chain amide bridges Glu69 and Glu76; E69Q site-directed mutagenesis, inactive mutant, Asn72 plays a key role in catalysis. Its side-chain amide bridges Glu69 and Glu76; E76A site-directed mutagenesis, inactive mutant, Asn72 plays a key role in catalysis. Its side-chain amide bridges Glu69 and Glu76; E76A site-directed mutagenesis, the mutation principally affects the binding of the Zn2+ ion; E76D site-directed mutagenesis, inactive mutant, Asn72 plays a key role in catalysis. Its side-chain amide bridges Glu69 and Glu76; E76Q site-directed mutagenesis, inactive mutant, Asn72 plays a key role in catalysis. Its side-chain amide bridges Glu69 and Glu76; G20A site-directed mutagenesis, the mutant shows highly reduced activity compared to the wild-type enzyme; G83P site-directed mutagenesis, inactive mutant; G97P site-directed mutagenesis, inactive mutant; K94A K94 coordinates both alpha-phosphate and N7 of the adenine ring of ATP, the loss of the basic side-chain releases the adenine of ATP and the binding is lost, almost inactive mutant; K94M K94 coordinates both alpha-phosphate and N7 of the adenine ring of ATP, the loss of the basic side-chain releases the adenine of ATP and the binding is lost, the mutant shows highly reduced activity compared to the wild-type enzyme; K94R K94 coordinates both alpha-phosphate and N7 of the adenine ring of ATP, the loss of the basic side-chain releases the adenine of ATP and the binding is lost, almost inactive mutant; N72A site-directed mutagenesis, inactive mutant, Asn72 plays a key role in catalysis. Its side-chain amide bridges Glu69 and Glu76
Variants: N72D site-directed mutagenesis, the mutant shows highly reduced activity compared to the wild-type enzyme; N72Q site-directed mutagenesis, the mutant shows highly reduced activity compared to the wild-type enzyme; R32A site-directed mutagenesis, the mutant shows reduced activity compared to the wild-type enzyme; R32K site-directed mutagenesis, the mutant shows reduced activity compared to the wild-type enzyme; R9A site-directed mutagenesis, the mutant shows highly reduced activity compared to the wild-type enzyme; R9E site-directed mutagenesis, the mutant shows highly reduced activity compared to the wild-type enzyme; R9H site-directed mutagenesis, the mutant shows highly reduced activity compared to the wild-type enzyme; R9K site-directed mutagenesis, the mutant shows highly reduced activity compared to the wild-type enzyme; S17A site-directed mutagenesis, the mutant shows reduced activity compared to the wild-type enzyme; S73A site-directed mutagenesis, the mutant shows reduced activity compared to the wild-type enzyme; S90P site-directed mutagenesis, inactive mutant; S98A site-directed mutagenesis, the mutant shows slightly reduced activity compared to the wild-type enzyme; Y86A site-directed mutagenesis, the mutant shows unaltered activity compared to the wild-type enzyme; Y86F site-directed mutagenesis, the mutant shows slightly reduced activity compared to the wild-type enzyme
Subunits: trimer the enzyme crafts three catalytic and substrate-binding sites centred about the membrane/cytosol interface
Temperature optimum: 30 assay at
Crystal structure: purified kinase captured as a ternary complex with bound lipid substrate and an ATP analogue, method optimization, microseeding, the precipitant solution contains 0.2% v/v MPD, 0.1 M NaCl, 0.05 M Na3C6H5O7, pH 5.6, 20°C, X-ray diffraction structure determination and analysis at resolutions of 2.18-3.20 A
Cloning: gene dgkA, recombinant expression of N-terminally His-tagged wild-type and mutant enzymes in Escherichia coli strain WH1061 Escherichia coli
Purification: gene dgkA, recombinant N-terminally His-tagged wild-type and mutant enzymes from Escherichia coli strain WH1061 by nickel affinity chromatography and gel filtration. The size-exclusion chromatography step has no effect on specific activity Escherichia coli
pH Optimum: 6.9 assay at

Li, D.; Lyons, J.A.; Pye, V.E.; Vogeley, L.; Aragao, D.; Kenyon, C.P.; Shah, S.T.; Doherty, C.; Aherne, M.; Caffrey, M. Crystal structure of the integral membrane diacylglycerol kinase (2013), Nature, 497, 521-524.
Organisms: Escherichia coli
Natural substrates and products: ATP + 1,2-diacyl-sn-glycerol -> ADP + 1,2-diacyl-sn-glycerol 3-phosphate
Cofactors: ATP
Metals and ions: Mg2+ (required); Zn2+ (required)
Function: evolution (DgkA is a unique kinase with a distinctive active site. It has no recognizable nucleotide sequence or structural binding motifs); DgkA catalyzes phosphoryl transfer expected to take place at a polar/apolar interface; physiological function (diacylglycerol kinase catalyzes the ATP-dependent phosphorylation of diacylglycerol to phosphatidic acid for use in shuttling water-soluble components to membrane-derived oligosaccharide and lipopolysaccharide in the cell envelope of Gram-negative bacteria)
Localisation: cell envelope; membrane (the enzyme is an integral membrane protein)
Variants: construction of a thermostabilized DELTA4 (4 changes relative to wild-type) form of DgkA using the DELTA7 structure, overview
Subunits: homotrimer (a homotrimeric enzyme with three transmembrane helices and an N-terminal amphiphilic helix per monomer. Bound lipid substrate and docked ATP identify the putative active site which is of the composite, shared site type. Each subunit within a trimer forms a bundle of 3 transmembrane helices. The three subunits are arranged around an approximate 3-fold symmetry axis that passes through the center of the trimer normal to the membrane plane, enzyme structure analysis, overview)
Crystal structure: purified recombinanz wild-type and DELTA4 and DELTA7 mutant enzymes in complex with lipid substrate and ATP, 20°C, X-ray diffraction structure determination and analysis at 2.05 A resolution, structure mmodeling. The kinase adopts a functional form in the crystal. Domain swapping, a key feature of the solution form, is not observed in the crystal structures. Crystals of mutant DELTA7 DgkA are soaked with the ATP analogue, adenylylmethylenediphosphate (Mg2+-AMPPCP). This causes the crystals to dissolve. Additional soaking with ATP, ADP, AMP, ATP?S, AMPPNP and dATP but not with GTP, CTP, UTP or TTP leads to crystal dissolution

Jiang, Y.; Tan, H.; Zheng, J.; Li, X.; Chen, G.; Jia, Z. Phosphoryl transfer reaction catalyzed by membrane diacylglycerol kinase: a theoretical mechanism study (2015), Phys. Chem. Chem. Phys., 17, 25228-25234.
Organisms: Escherichia coli
Reaction and mechanism: ATP + 1,2-diacyl-sn-glycerol = ADP + 1,2-diacyl-sn-glycerol 3-phosphate (analysis of the catalytic kinase mechanism molecular dynamics and quantum mechanics calculations, and density functional theory calculations, overview. The active site is relatively open and able to accommodate ligands in multiple orientations, suggesting that the optimization of binding orientations and conformational changes occurs prior to actual phosphoryl transfer)
Natural substrates and products: ATP + 1,2-diacyl-sn-glycerol -> ADP + 1,2-diacyl-sn-glycerol 3-phosphate
Substrates and products: ATP + 1,2-diacyl-sn-glycerol -> ADP + 1,2-diacyl-sn-glycerol 3-phosphate (enzyme DgkA primarily recognizes diacylglycerol in the glycerol backbone and ester linkages but not the fatty acyl group); ATP + 1,2-dioleoylglycerol -> ADP + 1,2-dioleoylglycerol 3-phospate (modeling of lipid substrate binding, involving residues Arg9, Ser17, Ser98 and Glu69, overview); DgkA also has ATPase activity which is about 25% of its kinase activity
Cofactors: ATP
Metals and ions: Mg2+ (required)
Function: evolution (as the smallest kinase known, it shares no sequence homology with conventional kinases and possesses a distinct trimer structure. The phosphorylation reaction of diacylglycerol kinase features the same phosphoryl transfer mechanism as other kinases, despite its unique structural properties. DgkA appears to be an evolutionarily optimized enzyme and its chemical reaction rate approaches the substrate diffusion-controlled rate limit); 1,2-dioctanoylglycerol is first docked into the active site of the crystal structure of DgkA, PDB ID 3ZE5, followed by construction of a ternary complex model by docking co-factor ATP and substrate 1,2-dioctanoylglycerol into the active site of DgkA. The complex of DgkA is optimized and equilibrated by molecular dynamics simulation in the lipid bilayer. The phosphotransfer reaction catalyzed by DgkA is then investigated through the hybrid density functional theory method B3LYP. Important role of the surface helix in the active site formation
Localisation: membrane (the enzyme is an integral membrane protein)
Subunits: trimer (optimized structures of the reactant, transition state and product with Mg2+ coordination, overview)

Saito, T.; Takahashi, D.; Sakane, F. Expression, purification, and characterization of human diacylglycerol kinase zeta (2019), ACS Omega, 4, 5540-5546 .
Organisms: Homo sapiens
Natural substrates and products: ATP + 1,2-diacyl-sn-glycerol -> ADP + 1,2-diacyl-sn-glycerol 3-phosphate
Substrates and products: ATP + 1,2-dilauroyl-sn-glycerol -> ADP + 1,2-dilauroyl-sn-glycerol 3-phosphate (high activity); ATP + 1,2-dioleoyl-sn-glycerol -> ADP + 1,2-dioleoyl-sn-glycerol 3-phosphate (high activity); ATP + 1,2-dipalmitoyl-sn-glycerol -> ADP + 1,2-dipalmitoyl-sn-glycerol 3-phosphate (highest activity); ATP + 1,2-distearoyl-sn-glycerol -> ADP + 1,2-distearoyl-sn-glycerol 3-phosphate (high activity); ATP + 1-palmitoyl-2-oleolyl-sn-glycerol -> ADP + 1-palmitoyl-2-oleolyl-sn-glycerol 3-phosphate (high activity); ATP + 1-stearoyl-2-docosahexaenoyl-sn-glycerol -> ADP + 1-stearoyl-2-docosahexaenoyl-sn-glycerol 3-phosphate (high activity); ATP + 1-stearoyl-2-eicosatetraenoyl-sn-glycerol -> ADP + 1-stearoyl-2-eicosatetraenoyl-sn-glycerol 3-phosphate (high activity)
Activators (+): phosphatidylserine
KM: 0.05 mM for ATP (pH and temperature not specified in the publication)
Subunits: monomer (1 * 106000, His6-tagged enzyme, calculated from amino acid sequence); monomer (1 * 125000, His6-tagged enzyme, SDS-PAGE)
Molecular weight: 120000 Da (gel filtration)
Cloning: using a baculovirus-Sf9 insect cell expression system
Purification: Ni-NTA agarose column chromatography and Superdex S200 gel filtration

Hozumi, Y.; Nakano, T.; Tanaka, T.; Goto, K. Localization of diacylglycerol kinase zeta in rat pancreatic islet cells under normal and streptozotocin-induced stress conditions (2016), Arch. Histol. Cytol., 76, 23-33 .
Organisms: Rattus norvegicus
Localisation: cytoplasm (isoform DGKzeta translocates from the nucleus to the cytoplasm inbeta-cells in response to a beta-cell-selective toxin streptozotocin); nucleus
Source tissue: the enzyme is not expressed in the exocrine cells of the pancreas; pancreatic islet cell

Mizuno, S.; Kado, S.; Goto, K.; Takahashi, D.; Sakane, F. Diacylglycerol kinase zeta generates dipalmitoyl-phosphatidic acid species during neuroblastoma cell differentiation (2016), Biochem. Biophys. Rep., 8, 352-359 .
Organisms: Mus musculus
Natural substrates and products: ATP + 1,2-dipalmitoyl-sn-glycerol -> ADP + 1,2-dipalmitoyl-sn-glycerol 3-phosphate (preferred substrate for isoform DGKzeta)
Inhibitors (-): R59022; R59949
Source tissue: Neuro-2a cell; neuroblastoma cell

Merida, I.; Arranz-Nicolas, J.; Rodriguez-Rodriguez, C.; Avila-Flores, A. Diacylglycerol kinase control of protein kinase C (2019), Biochem. J., 476, 1205-1219 .
Organisms: Homo sapiens
Natural substrates and products: ATP + 1,2-diacyl-sn-glycerol -> ADP + 1,2-diacyl-sn-glycerol 3-phosphate
Substrates and products: isoform DGKzeta physically and functionally interacts with protein kinase Calpha. Diacylglycerol kinase control of protein kinase C facilitates cell-cell communication
Function: physiological function (isoform DGKzeta modulates protein kinase C-dependent regulation of synapse plasticity. Isoform DGKzeta interaction with post-synaptic density 95/Discs-large/zona occludens-1-containing scaffolds restricts spatial activation of protein kinase Calpha. Isoform DGKzeta is a negative regulator of T-cell functions and a modulator of innate immunity)
Localisation: nucleus
Source tissue: immune system; nervous system; T-lymphocyte
Post-translational modification: phosphoprotein (isoform DGKzeta is phosphorylated by protein kinase Calpha)

Jennings, W.; Doshi, S.; Hota, P.K.; Prodeus, A.; Black, S.; Epand, R.M. Expression, purification, and properties of a human arachidonoyl-specific isoform of diacylglycerol kinase (2017), Biochemistry, 56, 1337-1347 .
Organisms: Homo sapiens
Natural substrates and products: ATP + 1-stearoyl-2-arachidonoyl-sn-glycerol -> ADP + 1-stearoyl-2-arachidonoyl-sn-glycerol 3-phosphate (specific substrate of isoform DGKepsilon)
Function: malfunction (dysregulation of isoform DGKepsilon perturbs lipid signalling and biosynthesis, which has been linked to epilepsy, Huntington`s disease, and heart disease. Recessive loss-of-function mutations in the isoform DGKepsilon gene cause atypical haemolytic uremic syndrome)
Subunits: x * 64000, His6-tagged enzyme lacking the first 40 residues, SDS-PAGE
Thermal stability: 4 °C (after 6.5 h at 4°C, isoform DGKepsilon and DGKepsilonDELTA40 retain 19.1% and 15.8% of their initial activities, respectively, and 48.2% and 38.1% when stored in 50% glycerol, respectively); 25 °C (recombinant purified isoform DGKepsilon and DGKepsilonDELTA40 are largely inactivated after being stored at room temperature for 7.5 h. After incubation at room temperature for 2 h, the proportions of activity that isoforms DGKepsilon and DGKepsilonDELTA40 retain are 35.2 and 50.3%, respectively)
Stability: the recombinant isoform DGKepsilon and a truncated version lacking the first 40 residues lose activity upon being stored, particularly upon freezing and thawing, which is minimized by the addition of glycerol.
Storage: -80°C, purified isoform DGKepsilon and DGKepsilonDELTA40, 14 weeks, no significant loss of activity
Cloning: expressed in Sf21 insect cells
Purification: Ni-NTA resin column chromatography

Lu, Q.; Murakami, C.; Hoshino, F.; Murakami, Y.; Sakane, F. Diacylglycerol kinase delta destabilizes serotonin transporter protein through the ubiquitin-proteasome system (2020), Biochim. Biophys. Acta, 1865, 158608 .
Organisms: Mus musculus
Substrates and products: ATP + 1-palmitoyl-2-oleoyl-sn-glycerol -> ADP + 1-palmitoyl-2-oleoyl-sn-glycerol 3-phosphate
Metals and ions: Mg2+ (10 mM used in assay conditions)
Function: malfunction (isoform DGKdelta knockout mice exhibit serotonin transporter inhibitor-sensitive obsessive-compulsive disorder-like behaviors. Moreover, serotonin transporter protein levels are markedly increased in the DGKdelta-deficient brain); metabolism (isoform DGKdelta interacts with melanoma antigen gene-D1 adaptor protein and Praja-1 E3 ubiquitin-protein ligase, and enhances the ubiquitination of serotonin transporter through Praja-1. Isoform DGKdelta interacts with serotonin transporter and induces serotonin transporter degradation in an activity-dependent manner through the Praja-1 ubiquitin ligase-proteasome system)
Source tissue: brain
Subunits: x * 130000, 3x-FLAG-tagged isoform variant DGKdelta2, SDS-PAGE
Cloning: expressed in COS-7 cells

Sakai, H.; Murakami, C.; Matsumoto, K.I.; Urano, T.; Sakane, F. Diacylglycerol kinase delts controls down-regulation of cyclin D1 for C2C12 myogenic differentiation (2018), Biochimie, 151, 45-53 .
Organisms: Mus musculus
Natural substrates and products: ATP + 1,2-diacyl-sn-glycerol -> ADP + 1,2-diacyl-sn-glycerol 3-phosphate
Function: malfunction (the suppression of DGKdelta expression increases the phosphorylation levels of conventional and novel protein kinase C (cnPKCs). Furthermore, DGKdelta suppression increases the levels of cyclin D1 and phospho-cnPKCs even at the first 24 h of myogenic differentiation); physiological function (isoform DGKdelta regulates the early differentiation of C2C12 myoblasts via controlling the down-regulation of cyclin D1 expression)
Expression: down-regulated (DGKdelta expression is down-regulated in the early stage of C2C12 myogenic differentiation)
Source tissue: C2C12 cell; myoblast; skeletal muscle

Franks, C.E.; Campbell, S.T.; Purow, B.W.; Harris, T.E.; Hsu, K.L. The ligand binding landscape of diacylglycerol kinases (2017), Cell Chem. Biol., 24, 870-880.e5 .
Organisms: Homo sapiens
Substrates and products: ATP + 1,2-dioleoyl-sn-glycerol -> ADP + 1,2-dioleoyl-sn-glycerol 3-phosphate
Metals and ions: Mg2+ (50 mM used in assay conditions)
Inhibitors (-): 4-[bis(4-fluorophenyl)methylidene]piperidine; isoform DGKalpha is not inhibited by ketanserin; ritanserin (inhibitor of isoform DGKalpha)
IC50: 0.025 mM for ritanserin (isoform DGKalpha, pH and temperature not specified in the publication); 0.223 mM for 4-[bis(4-fluorophenyl)methylidene]piperidine (isoform DGKalpha, pH and temperature not specified in the publication)
Source tissue: HEK-293T cell
Subunits: x * 80000, isoform DGKalpha, SDS-PAGE

Epand, R.M.; So, V.; Jennings, W.; Khadka, B.; Gupta, R.S.; Lemaire, M. Diacylglycerol kinase-epsilon properties and biological roles (2016), Front. Cell Dev. Biol., 4, 112 .
Organisms: Homo sapiens
Substrates and products: ATP + 1-stearoyl-2-arachidonoyl-sn-glycerol -> ADP + 1-stearoyl-2-arachidonoyl-sn-glycerol 3-phosphate (specific substrate of isoform DGKepsilon); ATP + 1-stearoyl-2-linoleoyl-sn-glycerol -> ADP + 1-stearoyl-2-linoleoyl-sn-glycerol 3-phosphate; isoform DGKepsilon is unable to phosphorylate 1-stearoyl-2-docosahexaenoyl-sn-glycerol and has essentially no activity in phosphorylating 1-monoacylglycerol substrates
Inhibitors (-): phosphatidylinositol-4,5-bisphosphate (noncompetitive inhibitor with respect to 1-stearoyl-2-arachidonoyl-sn-glycerol but a competitive inhibitor with respect to ATP); R59022; R59949
Function: malfunction (recessive loss of function mutations in isoform DGKepsilon cause atypical hemolytic-uremic syndrome); metabolism (1-stearoyl-2-arachidonoyl-sn-glycerol phosphorylation to phosphatidic acid catalyzed by isoform DGKepsilon is one of the key steps of the phosphoinositide cycle. Enhanced isoform DGKepsilon activity plays a role in Huntingtons disease pathogenesis)
Localisation: endoplasmic reticulum membrane; plasma membrane
Source tissue: brain; heart

Fazio, A.; Obeng, E.; Rusciano, I.; Marvi, M.; Zoli, M.; Mongiorgi, S.; Ramazzotti, G.; Follo, M.; McCubrey, J.; Cocco, L.; Manzoli, L.; Ratti, S. Subcellular localization relevance and cancer-associated mechanisms of diacylglycerol kinases (2020), Int. J. Mol. Sci., 21, 1-19 .
Organisms: Homo sapiens
Natural substrates and products: ATP + 1,2-diacyl-sn-glycerol -> ADP + 1,2-diacyl-sn-glycerol 3-phosphate
Inhibitors (-): 5-[(2E)-3-(2-furyl)prop-2-enylidene]-3-[(phenylsulfonyl)amino]2-thioxo-1,3-thiazolidin-4-one; R59022 (i.e. 6-[2-[4-[(4-Fluorophenyl)phenylmethylene]-1-piperidinyl]ethyl]-7-methyl-5H-thiazolo[3,2-a]pyrimidin-5-one); R59949 (i.e. 3-[2-(4-[bis-(4-fluorophenyl)methylene]-1-piperidinyl)ethyl]-2, 3-dihydro-2-thioxo-4(1H)quinazolinone); ritanserin
Function: physiological function (enzyme isoforms control cancer cell survival, proliferation, and angiogenesis by regulating Akt/mTOR and MAPK/ERK pathways. In addition, some enzyme isoforms control cancer cell migration by regulating the activities of the Rho GTPases Rac1 and RhoA)
Localisation: cytosol; endoplasmic reticulum; endosome; Golgi apparatus; nucleus; plasma membrane
Source tissue: acute myeloid leukemia cell; breast cancer cell; cervical carcinoma cell; colonic cancer cell; colorectal cancer cell; glioblastoma cell; hepatoma cell; lung adenocarcinoma cell

Hayashi, D.; Tsumagari, R.; Liu, K.; Ueda, S.; Yamanoue, M.; Sakane, F.; Shirai, Y. Screening of subtype-specific activators and inhibitors for diacylglycerol kinase (2019), J. Biochem., 165, 517-522 .
Organisms: Homo sapiens
Substrates and products: ATP + 1-stearoyl-2-arachidonoyl-sn-glycerol -> ADP + 1-stearoyl-2-arachidonoyl-sn-glycerol 3-phosphate
Activators (+): 4-(2,4-dimethylphenoxy)-N-hydroxybutanamide (0.1 mM KU-10 activates isoform DGKalpha by about 10%); N-[7-[cyclopropyl(hydroxy)methyl]-2,3-dihydro-1,4-benzodioxin-6-yl]cyclopropanecarboxamide (0.1 mM KU-8 activates isoform DGKalpha by 19%)
Inhibitors (-): N-[7-[cyclopropyl(hydroxy)methyl]-2,3-dihydro-1,4-benzodioxin-6-yl]cyclopropanecarboxamide (about 10% inhibition of isoform DGKzeta at 0.1 mM; about 10% inhibition of isoform DGKzeta at 0.1 mM; about 20% inhibition of isoform DGKdelta at 0.1 mM; about 30% inhibition of isoform DGKeta at 0.1 mM; about 50% inhibition of isoform DGKbeta at 0.1 mM; about 70% inhibition of isoform DGKiota at 0.1 mM; KU-8, 0.01 mM significantly inhibits isoform DGKkappa activity by 79%, while almost complete inhibition occurs at 0.02 mM)
Localisation: plasma membrane
Cloning: expressed in COS-7 cells

Enzyme: EC 2.7.1.107: diacylglycerol kinase (ATP).
Natalini 2013, Names used: 1,2-diacylglycerol kinase epsilon [Rattus norvegicus, Bos taurus]; DAGK [Rattus norvegicus, Bos taurus]; DAGKepsilon [Rattus norvegicus, Bos taurus]; diacylglycerol kinase epsilon [Rattus norvegicus, Bos taurus]
Delgado 2014, Protein: rdgA (Q09103) (gene rdgA) [Drosophila melanogaster, Drosophila melanogaster Oregon-R]
Delgado 2014, Names used: DAG-kinase [Drosophila melanogaster]; DGK [Drosophila melanogaster]; eye-specific diacylglycerol kinase (UniProt) [Drosophila melanogaster]
Li 2015, Protein: dgkA (P0ABN1) (gene dgkA)
Li 2015, Names used: DGK; DGKA
Li 2013, Protein: dgkA (P0ABN1) (gene dgkA)
Li 2013, Names used: DGKA
Jiang 2015, Protein: dgkA (P0ABN1)
Jiang 2015, Names used: DGKA
Saito 2019, Protein: DGKZ (Q13574)
Saito 2019, Names used: DGKzeta; diacylglycerol kinase zeta
Hozumi 2016, Protein: Dgkz (O08560)
Hozumi 2016, Names used: DGKzeta; diacylglycerol kinase zeta
Mizuno 2016, Protein: Dgkz (Q80UP3)
Mizuno 2016, Names used: DGK zeta (isoform); diacylglycerol kinase zeta (isoform)
Merida 2019, Protein: DGKZ (Q13574)
Merida 2019, Names used: DGKzeta (isoform)
Jennings 2017, Protein: DGKE (P52429)
Jennings 2017, Names used: DGKepsilon (isoform); diacylglycerol kinase epsilon (isoform)
Lu 2020, Protein: Dgkd (E9PUQ8)
Lu 2020, Names used: DGKdelta (isoform); diacylglycerol kinase delta (isoform)
Sakai 2018, Protein: Dgkd (E9PUQ8)
Sakai 2018, Names used: DGKdelta (isoform); diacylglycerol kinase delta (isoform)
Franks 2017, Protein: DGKA (P23743)
Franks 2017, Names used: DGKA (isoform); DGKalpha (isoform); diacylglycerol kinase alpha (isoform)
Epand 2016, Protein: DGKE (P52429)
Epand 2016, Names used: DGKepsilon; diacylglycerol kinase-epsilon
Fazio 2020, Protein: DGKI (O75912), DGKA (P23743), DGKG (P49619), DGKE (P52429), DGKQ (P52824), DGKZ (Q13574), DGKD (Q16760), DGKK (Q5KSL6), DGKH (Q86XP1), DGKB (Q9Y6T7)
Fazio 2020, Names used: DGKalpha (isoform); DGKbeta (isoform); DGKdelta (isoform); DGKepsilon (isoform); DGKeta (isoform); DGKgamma (isoform); DGKiota (isoform); DGKkappa (isoform); DGKtheta (isoform); DGKzeta (isoform)
Hayashi 2019, Protein: DGKI (O75912), DGKA (P23743), DGKG (P49619), DGKQ (P52824), DGKZ (Q13574), DGKD (Q16760), DGKK (Q5KSL6), DGKH (Q86XP1), DGKB (Q9Y6T7)
Hayashi 2019, Names used: DGKalpha (isoform); DGKbeta (isoform); DGKdelta (isoform); DGKeta (isoform); DGKgamma (isoform); DGKiota (isoform); DGKkappa (isoform); DGKtheta (isoform); DGKzeta (isoform)